SEED subsystem: Capsular heptose biosynthesis

Capsular polysaccharides (CPSs) are found on the surface of a large number of bacterial species. CPSs are known to play an important role in bacterial survival and persistence in the environment and often contribute to pathogenesis. In addition, through structural variation, the potential to mimic host cell antigens, and the ability to resist innate mechanisms such as phagocytosis and complement-mediated killing, bacterial CPSs play a role in evasion of host immune responses.

Literature:
Analysis of Campylobacter jejuni capsular loci reveals multiple mechanisms for the generation of structural diversity and the ability to form complex heptoses. Karlyshev AV Molecular microbiology 2005 Jan, PMID 15612919